EC 2.3.1.24: sphingosine N-acyltransferase (BRENDA) (part 3 of 3)
Reaction: acyl-CoA + sphingosine = CoA + a ceramide

Lim, X.Y.; Pickford, R.; Don, A.S. Assaying ceramide synthase activity in vitro and in living cells using liquid chromatography-mass spectrometry (2016), Methods Mol. Biol., 1376, 11-22 .
Organisms: Homo sapiens
Protein: CERS6 (Q6ZMG9), CERS5 (Q8N5B7), CERS4 (Q9HA82)
Natural substrates and products: dihydrosphingosine + myristoyl-CoA -> N-myristoyldihydrosphingosine + CoA; dihydrosphingosine + palmitoyl-CoA -> N-palmitoyldihydrosphingosine + CoA; dihydrosphingosine + palmitoyl-CoA -> N-palmitoyldihydrosphingosine + CoA (best substrate); dihydrosphingosine + stearoyl-CoA -> N-stearoyldihydrosphingosine + CoA; CERS4 transfers C18 and C20 fatty acids; CERS5 transfers C16 fatty acids, and potentially also C14 and C18 fatty acids; CERS6 transfers C14 and C16 fatty acids; sphingosine + eicosanoyl-CoA -> N-eicosanoylsphingosine + CoA
Substrates and products: CERS activity is assayed using LC-MS/MS for product quantification, crude extracts containing cell membranes are firstly prepared from tissues or cultured cells, reactions contain deuterated dihydrosphingosine (or sphingosine) and a fatty acid substrate linked to CoA (C16:0 to C24:0/24:1), detailed method descritpion and evaluation, overview
Inhibitors (-): fumonisin B1
Function: physiological function (ceramides are synthesized by ceramide synthases through the addition of a variable length fatty acid to the amine group of a sphingoid base. In mammalian cells, the sphingoid base used for de novo ceramide synthesis is usually the C18:0 lipid dihydrosphingosine. Ceramide synthesis is catalyzed by a family of six ceramide synthases (CERS1-6), each of which preferentially transfers fatty acids of different lengths to the amine group of dihydrosphingosine)
Localisation: cell membrane
pH optimum: 7.4 (assay at)
Temperature optimum: 37 °C (assay at)
Names used: ceramide synthase 4; ceramide synthase 5; ceramide synthase 6; CerS4; CerS5; CerS6

White-Gilbertson, S.; Mullen, T.; Senkal, C.; Lu, P.; Ogretmen, B.; Obeid, L.; Voelkel-Johnson, C. Ceramide synthase 6 modulates TRAIL sensitivity and nuclear translocation of active caspase-3 in colon cancer cells (2009), Oncogene, 28, 1132-1141 .
Organisms: Homo sapiens
Protein: CERS6 (Q6ZMG9)
Natural substrates and products: sphinganine + palmitoyl-CoA -> N-palmitoylsphinganine + CoA
Function: malfunction (RNAi against CerS6 results in a specific decrease in intracellular C16-ceramide and protects SW-480 cells against TRAIL-mediated apoptosis while increasing CerS6 expression sensitizes SW-620 cells to TRAIL. Downregulation of CerS6 does not interfere with caspase activation but appears to inhibit translocation of activated caspase-3 into the nucleus); recombinant FLAG-tagged CerS6 localizes primarily to the perinuclear region; physiological function (ceramide synthase 6 modulates TRAIL sensitivity and nuclear translocation of active caspase-3 in colon cancer cells. Ceramide synthase 6 (CerS6 also known as longevity assurance homolog 6/LASS6) preferentially generates C16-ceramide and can influence TRAIL susceptibility. CerS6 may regulate events at the nuclear membrane and allow late stage apoptotic signaling)
Localisation: endoplasmic reticulum membrane; perinuclear space (recombinant FLAG-tagged CerS6 localizes primarily to the perinuclear region)
Source tissue: colonic cancer cell; intestine (high expression level of CerS6); SW-480 cell; SW-620 cell
Cloning: gene CERS6, recombinant expression of N-terminally FLAG-tagged CerS6 and EGFP-tagged CerS6 in SW-480 cells and localization in the perinuclear region. When cells transfected with pCerS6-IRES2-EGFP are treated with TRAIL, GFP positive cells appear to be undergoing apoptosis. Cells stably transfected with CerS6 but not with the empty plasmid acquire a TRAIL sensitive phenotype
Names used: ceramide synthase 6; CerS6; Lass6; longevity assurance homolog 6

Sharma, S.; Ahmed, M.; Akhter, Y. The revelation of selective sphingolipid pathway inhibition mechanism on fumonisin toxin binding to ceramide synthases in susceptible organisms and survival mechanism in resistant species (2018), Biochimie, 149, 41-50 .
Organisms: Saccharomyces cerevisiae, Trichoderma guizhouense
Protein: LAG1 (P38703) [Saccharomyces cerevisiae]; A0A1T3CVR0 [Trichoderma guizhouense]
Substrates and products: acyl-CoA + phytosphingosine -> CoA + N-acylphytosphingosine [Saccharomyces cerevisiae, Trichoderma guizhouense]
Inhibitors (-): fumonisin B1 (competitive, a refolding of activation loop during fumonisin binding results in catalytic inhibition) [Saccharomyces cerevisiae]; fumonisin B1 (formation of a stable protein-substrate-inhibitor complex. The three molecules bind at different positions within the conserved active site and during a molecular dynamics simulation run no evident change regarding the substitution of sites with substrates and the inhibitor could be observed) [Trichoderma guizhouense]
Crystal structure: molecular modeling of structure, binding of inhibitor fumonisin B1 and comparison with structure of Saccharomyces cerevisiae enzyme [Trichoderma guizhouense]; molecular modeling of structure, binding of inhibitor fumonisin B1 and comparison with structure of Trichoderma guizhouense enzyme [Saccharomyces cerevisiae]
Names used: LAG1 [Trichoderma guizhouense, Saccharomyces cerevisiae]

Munshi, M.; Gardin, J.; Singh, A.; Luberto, C.; Rieger, R.; Bouklas, T.; Fries, B.; Del Poeta, M. The role of ceramide synthases in the pathogenicity of Cryptococcus neoformans (2018), Cell Rep., 22, 1392-1400 .
Organisms: Cryptococcus neoformans var. grubii
Protein: CNAG_06717 (J9VFF7), CNAG_02086 (J9VMM2), CNAG_02087 (J9VQN5) (CNAG_06717 (J9VFF7): isoform Cer1; serotype A; CNAG_02086 (J9VMM2): isoform Cer2; serotype A; CNAG_02087 (J9VQN5): isoform Cer3; serotype A)
Substrates and products: isoform Cer1 shows a clear preference for C18 fatty acyl CoA and sphingosine as a substrate; stearoyl-CoA + phytosphingosine -> CoA + N-stearoylphytosphingosine; stearoyl-CoA + sphingosine -> CoA + N-stearoylsphingosine
Function: metabolism (the production of ceramide isoforms is regulated by the stoichiometry of the three ceramide synthase isoform Cer1, Cer2, Cer3 of Cryptococcus neoformans in the presence of different substrate chain lengths. When Cer1 and Cer2 are coexpressed, C24 phytoceramide is the major product. When Cer1 and Cer3 are co-expressed, the enzyme activity shifts to C18 and C26 fatty acyl CoA products); physiological function (the average survival of mice infected with wild-type Cryptococcus neoformans is about 25 days, infection with a Cer2 deletion strain causes aout 70% mortality. The lipid profile of the deletion strain is perturbed from wild-type. The deletion strain shows little to no depletion of lipids but a marked increase in dihydrosphingosine, C18 dihydroceramide, and total short-chain GlcCeramides as well as abundance of most C18 lipids in the inositolphosphoryl ceramide pathway); physiological function (the average survival of mice infected with wild-type Cryptococcus neoformans is about 25 days, infection with a Cer3 deletion strain causes aout 70% mortality. The lipid profile of the deletion strain is perturbed from wild-type. The deletion strain shows significant depletion of C26 phytoceramides in acidic conditions and a decrease in lipids along the GlcCer branch of the pathway as well as a decrease in C24 and C26 lipids in the inositol phosphorylceramide pathway under alkaline conditions); physiological function (the average survival of mice infected with wild-type Cryptococcus neoformans is about 25 days, while all mice infected with a Cer1 deletion strain survive. The deletion strain cells are not observed to progress to the brain of infected mice. The lipid profile of the deletion strain is significantly perturbed from wild-type. Cer1 is the major ceramide synthase responsible for using C18 fatty acyl CoA to generate C18 ceramides. Deletion strain cells have cell division defects leading to the development of elongated cells with a smaller capsule, they show gross morphological defects and inability to complete cytokinesis)
pH optimum: 7
Temperature optimum: 35 °C
Cloning: expression in Escherichia coli
Names used: CER2; Cer3; CNAG_02086; CNAG_02087; CNAG_06717

Williams, B.; Correnti, J.; Oranu, A.; Lin, A.; Scott, V.; Annoh, M.; Beck, J.; Furth, E.; Mitchell, V.; Senkal, C.E.; Obeid, L.; Carr, R.M. A novel role for ceramide synthase 6 in mouse and human alcoholic steatosis (2018), FASEB J., 32, 130-142 .
Organisms: Homo sapiens, Mus musculus
Protein: CERS6 (Q6ZMG9) [Homo sapiens]; Cers6 (Q8C172) [Mus musculus]
Function: physiological function (nonspecific CerS reduction with fumonisin B1 reduces PLIN2 protein) [Homo sapiens]
Expression: up-regulated (CerS6 is upregulated in alcoholic steatosis) [Mus musculus]; up-regulated (CerS6 is upregulated in alcoholic steatosis and in response to ethanol) [Homo sapiens]
Source tissue: hepatocyte [Homo sapiens]; HepG2-VL17A cell (human hepatoma HepG2 cells stably transfected with recombinant plasmids carrying the murine alcohol dehydrogenase gene and the human cytochrome P450 2E1 gene, in vitro model of alcoholic steatosis) [Homo sapiens]; liver [Mus musculus, Homo sapiens]
Application: medicine (isoform CerS6 is specifically upregulated in experimental alcoholic steatosis in vivo and in vitro) [Homo sapiens]; medicine (isoform CerS6 is specifically upregulated in experimental alcoholic steatosis in vivo and in vitro. In vivo ceramide reduction by inhibition of de novo ceramide synthesis reduces PLIN2 and hepatic steatosis in alcohol-fed mice, and improves glucose homeostasis in control and Etoh mice, but only de novo synthesis inhibition. Inhibition of ceramide synthesis during alcohol feeding has minimal effect on body composition, food intake, and energy expenditure) [Mus musculus]

Kim, M.H.; Ahn, H.K.; Lee, E.J.; Kim, S.J.; Kim, Y.R.; Park, J.W.; Park, W.J. Hepatic inflammatory cytokine production can be regulated by modulating sphingomyelinase and ceramide synthase 6 (2017), Int. J. Mol. Med., 39, 453-462 .
Organisms: Mus musculus
Protein: Cers6 (Q8C172)
Function: physiological function (CerS6 overexpression elevates TNFalpha secretion via p38 mitogen-activated protein kinase activation. The treatment of CerS6 overexpressing cells with palmitate synergistically increases cytokine secretion. Neither palmitate treatment nor CerS6 overexpression alter lipopolysaccharide-induced cytokine secretion)

Tidhar, R.; Zelnik, I.; Volpert, G.; Ben-Dor, S.; Kelly, S.; Merrill, A.; Futerman, A. Eleven residues determine the acyl chain specificity of ceramide synthases (2018), J. Biol. Chem., 293, 9912-9921 .
Organisms: Homo sapiens
Protein: CERS5 (Q8N5B7), CERS4 (Q9HA82) (CERS5 (Q8N5B7): isoform CerS5; CERS4 (Q9HA82): isoform CerS4)
Substrates and products: palmitoyl-CoA + sphingosine -> CoA + N-palmitoylsphingosine; palmitoyl-CoA + sphingosine -> CoA + palmitoylsphingosine
Variants: a mutant based on the backbone of CerS4, containing an 11-residue sequence of a loop located between the last two putative transmembrane domainsfrom CerS2 (which generates C22-C24-ceramides), is altered such that it displays significant activity toward C24:1-CoA; a mutant based on the backbone of CerS5 (which generates C16-ceramide), containing an 11-residue sequence of a loop located between the last two putative transmembrane domainsfrom CerS2 (which generates C22-C24-ceramides), is altered such that it generates C22-C24 and other ceramides. The mutant generates C22:0-ceramide and C16:0-ceramide to a similar extent but also generates C18:0-, C20:0-, and C24:1-ceramides
Cloning: expression in HEK-293T cell

Megyeri, M.; Prasad, R.; Volpert, G.; Sliwa-Gonzalez, A.; Haribowo, A.; Aguilera-Romero, A.; Riezman, H.; Barral, Y.; Futerman, A.; Schuldiner, M. Yeast ceramide synthases, Lag1 and Lac1, have distinct substrate specificity (2019), J. Cell Sci., 132, jcs228411 .
Organisms: Saccharomyces cerevisiae
Substrates and products: a fatty acyl-CoA + phytosphingosine -> CoA + an N-acylphytosphingosine; fatty acyl-CoA + dihydrosphingosine -> CoA + an N-acyldihydrosphingosine; Lag1 preferentially synthesizes phytosphingolipids
Function: physiological function (a Lag1 deletion mutant does not have a reduction in total sphingolipid levels. Additional deletion of C4 hydroxylase Sur2 causes a reduction in levels of all phytosphingolipids); physiological function (a Lag1 deletion mutant does not have a reduction in total sphingolipid levels. Additional deletion of C4 hydroxylase Sur2 causes a reduction in levels of all phytosphingolipids, and de novo synthesis of sphingolipids is disrupted in Lac1/Sur2 deletion strains. Loss of Lac1 but not Lag1 affects strain resistance to increased temperature)
Localisation: nucleus (Lag1 is uniquely required for the establishment of a lateral diffusion barrier in the nuclear envelope, which depends on phytoceramide)
Names used: LAC1; LAG1

Couttas, T.; Don, A. Fluorescent assays for ceramide synthase activity (2016), Methods Mol. Biol., 1376, 23-33 .
Organisms: Homo sapiens
Application: analysis (fluorescent CERS assay with quantification using thin-layer chromatography or high-performance liquid chromatography)

Flor-Parra, I.; Sabido-Bozo, S.; Ikeda, A.; Hanaoka, K.; Aguilera-Romero, A.; Funato, K.; Muniz, M.; Lucena, R. The ceramide synthase subunit Lac1 regulates cell growth and size in fission yeast (2021), Int. J. Mol. Sci., 23, 303.
Organisms: Schizosaccharomyces pombe, Schizosaccharomyces pombe ATCC 24843
Protein: lac1 (O59735), lag1 (P78970) (O59735: ceramide synthase subunit Lac1, P78970: ceramide synthase subunit Lag1) [Schizosaccharomyces pombe, Schizosaccharomyces pombe ATCC 24843]
Function: physiological function (the ceramide synthase subunit Lac1 regulates cell growth and size in Schizosaccharomyces pombe) [Schizosaccharomyces pombe]
Localisation: endoplasmic reticulum (the ceramide synthase complex is localized at the endoplasmic reticulum) [Schizosaccharomyces pombe]
Names used: ceramide synthase [Schizosaccharomyces pombe]; LAC1 (ceramide synthase subunit) [Schizosaccharomyces pombe]; LAG1 (ceramide synthase subunit) [Schizosaccharomyces pombe]